Organism: Saccharolobus islandicus (strain L.S.2.15 / Lassen #1) (Sulfolobus islandicus)

Sub-pathway: spermidine from putrescine
Step 1 of 1: Polyamine aminopropyltransferase, gene speE (LS215_1482), UniProt C3MQ26, EC 2.5.1.16
  S-adenosyl 3-(methylsulfanyl)propylamine + putrescine = S-methyl-5'-thioadenosine + spermidine + H(+) [RHEA:12721]
  Location: Cytoplasm
  Function: Catalyzes the irreversible transfer of a propylamine group from the amino donor S-adenosylmethioninamine (decarboxy-AdoMet) to putrescine (1,4-diaminobutane) to yield spermidine.
  Evidence for the pathway: by sequence model

Pathway: spermidine biosynthesis (amine and polyamine biosynthesis) in Saccharolobus islandicus (strain L.S.2.15 / Lassen #1) (Sulfolobus islandicus).
